EC 1.14.13.2: 4-hydroxybenzoate 3-monooxygenase (BRENDA) (part 1 of 4)
Synonyms: 4-HBA 3-monooxygenase, 4-HBA-3-hydroxylase, 4-hydroxybenzoate 3-hydroxylase, 4-hydroxybenzoate 3-monooxygenase, 4-hydroxybenzoate hydroxylase, 4-hydroxybenzoate monooxygenase, 4-hydroxybenzoic hydroxylase, 4HBA 3-hydroxylase, BxeA2040, HBH, m-hydroxybenzoate hydroxylase, MobA, ncgl1032, oxygenase, 4-hydroxybenzoate 3-mono-, p-hydroxybenzoate hydroxylase, p-hydroxybenzoate-3-hydroxylase, p-hydroxybenzoic acid hydrolase, p-hydroxybenzoic acid hydroxylase, p-hydroxybenzoic hydroxylase, para-hydroxybenzoate hydroxylase, PHBAD, PHBH, PHBHase, PobA, pobACg, POHBase
BRENDA pathways: 4-hydroxymandelate degradation; aerobic toluene degradation
KEGG pathways: Benzoate degradation; Microbial metabolism in diverse environments; Polycyclic aromatic hydrocarbon degradation
MetaCyc pathways: 4-chlorobenzoate degradation; 4-coumarate degradation (aerobic); 4-hydroxymandelate degradation; 4-methylphenol degradation to protocatechuate; bisphenol A degradation; m-cresol degradation; polybrominated dihydroxylated diphenyl ethers biosynthesis; spongiadioxin C biosynthesis

Protein in Pseudomonas aeruginosa: studied in [Entsch 1990, Entsch 1989, Abe 2000, Lah 1994, Entsch 1991, Palfey 1994, Moran 1995, Ortiz-Maldonado 1999, Ortiz-Maldonado 2001, Palfey 2002, Ortiz-Maldonado 2003, Ortiz-Maldonado 2004a, Ortiz-Maldonado 2004b, Chen 2017]; pobA (P20586) [Moran 1999, Wang 2002, Frederick 2005, Maxel 2020, Moriwaki 2019]
Reaction and mechanism in Pseudomonas aeruginosa: 4-hydroxybenzoate + NADPH + H+ + O2 = 3,4-dihydroxybenzoate + NADP+ + H2O (rate of formation of the flavin hydroperoxide is not influenced by pH-change. Rate of hydroxylation reaction increases with pH. The H-bond network abstracts the phenolic proton from p-hydroxybenzoate in the transition state of oxygen transfer. Product deprotonation enhances the rate of a specific conformational change required for both product relase and the elimination of water) [Ortiz-Maldonado 2004a]; 4-hydroxybenzoate + NADPH + H+ + O2 = 3,4-dihydroxybenzoate + NADP+ + H2O (kinetic scheme of reductive half-reaction, flavin movement can occur in the presence or absence of NADPH, but NADPH stimulates movement to the reactive conformation required for hydride transfer) [Frederick 2005]; 4-hydroxybenzoate + NADPH + H+ + O2 = 3,4-dihydroxybenzoate + NADP+ + H2O (catalytic cycle of enzyme PHBH, overview) [Moriwaki 2019]
Natural substrates and products in Pseudomonas aeruginosa: 4-hydroxybenzoate + NADPH + O2 -> protocatechuate + NADP+ + H2O [Palfey 2002, Ortiz-Maldonado 2003, Ortiz-Maldonado 2004a, Ortiz-Maldonado 2004b, Wang 2002]; 4-hydroxybenzoate + NADPH + H+ + O2 -> protocatechuate + NADP+ + H2O [Chen 2017]; 4-hydroxybenzoate + NADPH + H+ + O2 -> 3,4-dihydroxybenzoate + NADP+ + H2O [Maxel 2020, Moriwaki 2019]
Substrates and products in Pseudomonas aeruginosa: 4-hydroxybenzoate + NADPH + O2 -> protocatechuate + NADP+ + H2O [Entsch 1990, Entsch 1989, Moran 1999, Abe 2000, Lah 1994, Entsch 1991]; 4-mercaptobenzoate + NADPH + O2 -> 4,4'-dithiobisbenzoate + ? [Entsch 1990]; 2,4-dihydroxybenzoate + NADPH + O2 -> 2,3,4-trihydroxybenzoate + 2,4,5-trihydroxybenzoate + NADP+ + H2O [Moran 1999]; mutant enzyme Y385F hydroxylates 3,4-dihydroxybenzoate to form gallic acid [Entsch 1991]; 3,4-dihydroxybenzoic acid + NADPH + H+ + O2 -> gallic acid + NADP+ + H2O (weak activity) [Chen 2017]; 3,4-dihydroxybenzoate + NADPH + H+ + O2 -> gallic acid + NADP+ + H2O (activity of enzyme mutants DA015 and DA016, no activity with the wild-type enzyme) [Maxel 2020]; 3,4-dihydroxybenzoate + NADPH + H+ + O2 -> gallic acid + NADP+ + H2O (good substrate of enzyme mutants Y385F and L199V/Y385F, poor activity with the wild-type enzyme PobA) [Moriwaki 2019]; 3,4-dihydroxybenzoate is no substrate for hydroxylation by the enzyme. But PHBH can bind to other benzoate derivatives in addition to 4-hydroxybenzoate [Moriwaki 2019]
Cofactors in Pseudomonas aeruginosa: 1-deaza-FAD (when 1-deaza-FAD is used as cofactor, the enzyme carries out each step in catalysis except the transfer of oxygen to 4-hydroxybenzoate) [Entsch 1990]; 6-Hydroxy-FAD (when 6-hydroxy-FAD is used as cofactor, the enzyme has a lower turnover rate than the native enzyme) [Entsch 1990]; FAD (contains 1 mol of FAD per subunit) [Entsch 1990]; NADPH [Entsch 1990, Entsch 1989, Palfey 2002, Ortiz-Maldonado 2003, Ortiz-Maldonado 2004b, Wang 2002, Frederick 2005, Chen 2017, Maxel 2020, Moriwaki 2019]; FAD (contains 1 mol of FAD per mol of enzyme) [Entsch 1989]; FAD (movement of the flavin occurs before reduction) [Moran 1999]; FAD (two flavin conformations in the enzyme: the in-position and the out-position. Substrate hydroxylation occurs while the flavin in the enzyme is in the in-conformation. Flavin must move to the out-conformation for proper formation of the charge-transfer complex between NADPH and FAD that is necessary for rapid flavin reduction) [Ortiz-Maldonado 1999]; FAD (thermodynamic and kinetic constants of the enzyme reconstituted with 8-substituted flavins) [Ortiz-Maldonado 1999]; FAD [Palfey 2002, Ortiz-Maldonado 2003, Ortiz-Maldonado 2004b, Wang 2002, Frederick 2005, Chen 2017, Maxel 2020, Moriwaki 2019]
Activators (+) in Pseudomonas aeruginosa: 5-Hydroxypicolinate (stimulates rapid oxidation of NADPH) [Entsch 1990]; the substrate analogue 5-hydroxypicolinate stimulates high rates of NADPH consumption by PHBH without the formation of an oxygenated product of 5-hydroxypicolinate [Ortiz-Maldonado 2003]
Inhibitors (-) in Pseudomonas aeruginosa: 4-Aminosalicylate (competitive) [Entsch 1990]; 6-Aminonicotinate (competitive) [Entsch 1990]; 6-Hydroxynicotinate [Entsch 1990]; Cl- [Entsch 1990]; CNS- [Entsch 1990]; I- [Entsch 1990]; N3- [Entsch 1990]; (-)-epigallocatechin-3-O-gallate (non-competitive, binds to the enzyme in the proximity of the FAD binding site via formation of three hydrogen bonds) [Abe 2000]; n-dodecyl gallate (non-competitive) [Abe 2000]; phosphate (competitive inhibition) [Ortiz-Maldonado 2004b]
Ki in Pseudomonas aeruginosa: 0.014 mM for (-)-epigallocatechin-3-O-gallate [Abe 2000]; 0.0181 mM for n-dodecyl gallate [Abe 2000]; 4.3 mM for phosphate (4°C, pH 6.8) [Ortiz-Maldonado 2004b]
KM in Pseudomonas aeruginosa: 0.0109 mM for 4-hydroxybenzoate [Entsch 1989]; 0.0232 mM for NADPH [Entsch 1989]; 0.0371 mM for O2 [Entsch 1989]; 0.01955 mM for 4-hydroxybenzoate (mutant Y385F, at pH 8.0 and 30°C) [Chen 2017]; 0.03467 mM for 4-hydroxybenzoate (wild type enzyme, at pH 8.0 and 30°C) [Chen 2017]; 0.04838 mM for 4-hydroxybenzoate (mutant Y385F/T294A, at pH 8.0 and 30°C) [Chen 2017]; 0.15702 mM for 3,4-dihydroxybenzoic acid (mutant Y385F/T294A, at pH 8.0 and 30°C) [Chen 2017]; 0.22802 mM for 3,4-dihydroxybenzoic acid (mutant Y385F, at pH 8.0 and 30°C) [Chen 2017]; apparent kinetic parameters are estimated through non-linear regression of the Michaelis-Menten equation [Maxel 2020]; 0.024 mM for 4-hydroxybenzoate (pH 8.0, 30°C, mutant DA015, with NADPH) [Maxel 2020]; 0.048 mM for 3,4-dihydroxybenzoate (pH 8.0, 30°C, mutant DA015, with NADPH) [Maxel 2020]; 0.048 mM for 4-hydroxybenzoate (pH 8.0, 30°C, wild-type enzyme, with NADPH) [Maxel 2020]; 0.12 mM for 4-hydroxybenzoate (pH 8.0, 30°C, mutant DA016, with NADPH) [Maxel 2020]; 0.12 mM for 3,4-dihydroxybenzoate (pH 8.0, 30°C, mutant DA016, with NADPH) [Maxel 2020]; 0.022 mM for 4-hydroxybenzoate (mutant L199V/Y385F, pH 7.5, 30°C) [Moriwaki 2019]; 0.039 mM for 4-hydroxybenzoate (wild-type enzyme, pH 7.5, 30°C) [Moriwaki 2019]; 0.042 mM for 3,4-dihydroxybenzoate (wild-type enzyme, pH 7.5, 30°C) [Moriwaki 2019]; 0.052 mM for 3,4-dihydroxybenzoate (mutant L199V/Y385F, pH 7.5, 30°C) [Moriwaki 2019]
kcat in Pseudomonas aeruginosa: 0.36 s-1 for 4-hydroxybenzoate (mutant enzyme Y385F) [Entsch 1991]; 0.42 s-1 for 4-hydroxybenzoate (mutant enzyme Y201F) [Entsch 1991]; 5.7 s-1 for 4-hydroxybenzoate (wild-type enzyme) [Entsch 1991]; 0.2 s-1 for p-hydroxybenzoate (4°C, pH 6.5, E49Q mutant) [Ortiz-Maldonado 2004b]; 1.5 s-1 for p-hydroxybenzoate (4°C, pH 8.6, E49Q mutant) [Ortiz-Maldonado 2004b]; 6.2 s-1 for p-hydroxybenzoate (4°C, pH 6.5, wild-type PHBH) [Ortiz-Maldonado 2004b]; 7.5 s-1 for p-hydroxybenzoate (4°C, pH 8.6, wild-type PHBH) [Ortiz-Maldonado 2004b]; 0.2 s-1 for 4-hydroxybenzoate (mutant Y385F, at pH 8.0 and 30°C) [Chen 2017]; 0.39 s-1 for 3,4-dihydroxybenzoic acid (mutant Y385F, at pH 8.0 and 30°C) [Chen 2017]; 0.9 s-1 for 4-hydroxybenzoate (mutant Y385F/T294A, at pH 8.0 and 30°C) [Chen 2017]; 1.69 s-1 for 3,4-dihydroxybenzoic acid (mutant Y385F/T294A, at pH 8.0 and 30°C) [Chen 2017]; 14.12 s-1 for 4-hydroxybenzoate (wild type enzyme, at pH 8.0 and 30°C) [Chen 2017]; 1.9 s-1 for 4-hydroxybenzoate (pH 8.0, 30°C, mutant DA015, with NADPH) [Maxel 2020]; 3 s-1 for 3,4-dihydroxybenzoate (pH 8.0, 30°C, mutant DA015, with NADPH) [Maxel 2020]; 4 s-1 for 4-hydroxybenzoate (pH 8.0, 30°C, mutant DA016, with NADPH) [Maxel 2020]; 4.1 s-1 for 3,4-dihydroxybenzoate (pH 8.0, 30°C, mutant DA016, with NADPH) [Maxel 2020]; 7.6 s-1 for 4-hydroxybenzoate (pH 8.0, 30°C, wild-type enzyme, with NADPH) [Maxel 2020]; 0.33 s-1 for 3,4-dihydroxybenzoate (wild-type enzyme, pH 7.5, 30°C) [Moriwaki 2019]; 0.45 s-1 for 4-hydroxybenzoate (mutant L199V/Y385F, pH 7.5, 30°C) [Moriwaki 2019]; 4.4 s-1 for 3,4-dihydroxybenzoate (mutant L199V/Y385F, pH 7.5, 30°C) [Moriwaki 2019]; 8.9 s-1 for 4-hydroxybenzoate (wild-type enzyme, pH 7.5, 30°C) [Moriwaki 2019]
kcat/KM in Pseudomonas aeruginosa: 2 mM-1 s-1 for 3,4-dihydroxybenzoic acid (mutant Y385F, at pH 8.0 and 30°C) [Chen 2017]; 10 mM-1 s-1 for 4-hydroxybenzoate (mutant Y385F, at pH 8.0 and 30°C) [Chen 2017]; 12 mM-1 s-1 for 3,4-dihydroxybenzoic acid (mutant Y385F/T294A, at pH 8.0 and 30°C) [Chen 2017]; 20 mM-1 s-1 for 4-hydroxybenzoate (mutant Y385F/T294A, at pH 8.0 and 30°C) [Chen 2017]; 410 mM-1 s-1 for 4-hydroxybenzoate (wild type enzyme, at pH 8.0 and 30°C) [Chen 2017]; 33.3 mM-1 s-1 for 4-hydroxybenzoate (pH 8.0, 30°C, mutant DA016, with NADPH) [Maxel 2020]; 34.2 mM-1 s-1 for 3,4-dihydroxybenzoate (pH 8.0, 30°C, mutant DA016, with NADPH) [Maxel 2020]; 62.5 mM-1 s-1 for 3,4-dihydroxybenzoate (pH 8.0, 30°C, mutant DA015, with NADPH) [Maxel 2020]; 79.2 mM-1 s-1 for 4-hydroxybenzoate (pH 8.0, 30°C, mutant DA015, with NADPH) [Maxel 2020]; 158.3 mM-1 s-1 for 4-hydroxybenzoate (pH 8.0, 30°C, wild-type enzyme, with NADPH) [Maxel 2020]; 7.86 mM-1 s-1 for 3,4-dihydroxybenzoate (wild-type enzyme, pH 7.5, 30°C) [Moriwaki 2019]; 20.45 mM-1 s-1 for 4-hydroxybenzoate (mutant L199V/Y385F, pH 7.5, 30°C) [Moriwaki 2019]; 84.6 mM-1 s-1 for 3,4-dihydroxybenzoate (mutant L199V/Y385F, pH 7.5, 30°C) [Moriwaki 2019]; 228.2 mM-1 s-1 for 4-hydroxybenzoate (wild-type enzyme, pH 7.5, 30°C) [Moriwaki 2019]
Specific activity in Pseudomonas aeruginosa: 0.26 µmol/min/mg (mutant enzyme Y385F, with 4-hydroxybenzoate as substrate, at pH 8.0 and 30°C) [Chen 2017]; 0.45 µmol/min/mg (mutant enzyme Y385F, with 3,4-dihydroxybenzoic acid as substrate, at pH 8.0 and 30°C) [Chen 2017]; 1.04 µmol/min/mg (mutant enzyme Y385F/T294A, with 4-hydroxybenzoate as substrate, at pH 8.0 and 30°C) [Chen 2017]; 1.86 µmol/min/mg (mutant enzyme Y385F/T294A, with 3,4-dihydroxybenzoic acid as substrate, at pH 8.0 and 30°C) [Chen 2017]; 16.85 µmol/min/mg (wild type enzyme, with 4-hydroxybenzoate as substrate, at pH 8.0 and 30°C) [Chen 2017]
Function in Pseudomonas aeruginosa: metabolism (the NADPH-dependent 4-HBA hydroxylase from Pseudomonas aeruginosa (Pa PobA) natively catalyzes the first step in gallic acid biosynthesis) [Maxel 2020]; in wild-type PobA structure (PDB ID 1IUW), the productive binding mode is described by the hydrogen-bonding networks stabilizing 4-HBA and positioning the 3-carbon toward FAD for hydroxylation, comparison with enzyme mutants Da015 and DA016 [Maxel 2020]; malfunction (replacement of Tyr385 with Phe forms a mutant, which enables the production of 3,4,5-trihydroxybenzonate (gallic acid) from 3,4-DOHB, although the catalytic activity of the mutant is quite low. The L199V/Y385F double mutant exhibits activity for producing gallic acid 4.3fold higher than that of the Y385F single mutant. This improvement in catalytic activity is primarily due to the suppression of a shunt reaction that wasts NADPH by producing H2O2, molecular mechanism underlying this higher catalytic activity, molecular dynamics simulations and quantum mechanics/molecular mechanics calculations, overview) [Moriwaki 2019]
Variants in Pseudomonas aeruginosa: S212A (the turnover of the substrate 2,4-dihydroxybenzoate is 1.5-fold faster than the rate observed with the wild-type) [Moran 1999]; N300D (mutation has profound effect on enzyme structure. The side chain of Asp300 moves away from the flavin, disrupting the interaction of the carboxamide group with the flavin O(2) atom, and the alpha-helix H10 that begins at residue 297 is displaced, altering its dipole interaction with the flavin ring) [Lah 1994]; Y201F (crystals differ from the wild-type enzyme at two surface positions, 228 and 249) [Lah 1994]; Y385F (crystals differ from the wild-type enzyme at two surface positions, 228 and 249) [Lah 1994]; Y201F (less than 6% of the activity of the wild-type enzyme. Reduction of FAD by NADPH is slower by 10fold, when the mutant enzyme-4-hydroxybenzoate complex reacts with oxygen, a long-lived flavin-C(4a)-hydroperoxide is observed, which slowly eliminates H2O2 with very little hydroxylation) [Entsch 1991]; Y385F (less than 6% of the activity of the wild-type enzyme. Reduction of FAD by NADPH is slower by 100fold, the mutant enzyme reacts with oxygen to form 25% oxidized enzyme and 75% flavin hydroperoxide, which successfully hydroxylates the substrate. The mutant also hydroxylates the product 3,4-dihydroxybenzoate to form gallic acid) [Entsch 1991]; N300D (330fold reduced reduction rate of the flavin of the enzyme by NADPH compared to wild-type enzyme, redox potential of the flavin is 20-40mV lower than that of the wild-type enzyme. The mutation interferes with the orientation of pyridine nucleotide and flavin during reduction, stabilizes flavin C(4a) intermediates, prevents substrate ionization, and alters the rates and strengths of ligand binding) [Palfey 1994]; K297M (decreased positive charge in active site, about 35fold slower hydroxylation rate than the wild-type enzyme. Substitution of 8-Cl-FAD in the mutant gives about 1.8fold increase in hydroxylation rate compared to the wild-type enzyme) [Ortiz-Maldonado 2001]; N300D (decreased positive charge in active site, about 35fold slower hydroxylation rate than the wild-type enzyme, Substitution of 8-Cl-FAD in the mutant gives about 1.8fold increase in hydroxylation rate compared to the wild-type enzyme) [Ortiz-Maldonado 2001]; Y385F (mutant enzyme with a disrupted hydrogen-bonding network, substitution of 8-Cl-FAD in the mutant gives about 1.5fold increase in hydroxylation rate compared to the wild-type enzyme) [Ortiz-Maldonado 2001]
Variants in Pseudomonas aeruginosa: P293S (mutation decreases the stability of the folded mutant protein compared to the wild-type PHBH) [Palfey 2002]; E49Q (mutation enhances the positive charge in the active site of PHBH, rate of hydroxylation is above that of wild-type, the rate of release of product is slower than the rate of return of the flavin to the oxidized state) [Ortiz-Maldonado 2004a]; E49Q (investigation of oxygen half-reaction) [Ortiz-Maldonado 2004a]; H72N (rate of turnover is only about 8% of wild-type enzyme at all pH values) [Ortiz-Maldonado 2004a]; H72N (investigation of oxygen half-reaction) [Ortiz-Maldonado 2004a]; K297M (mutation decreases the positive charge in the active site of PHBH but does not interfere with with the H-bond network, 25fold decrease in the rate of hydroxylation compared to wild-type enzyme) [Ortiz-Maldonado 2004a]; K297M (investigation of oxygen half-reaction) [Ortiz-Maldonado 2004a]; Y201F (investigation of oxygen half-reaction) [Ortiz-Maldonado 2004a]; Y385F (in the oxygen half-reaction, the rate of hydroxylation is 25fold slower than that for the wild-type enzyme at pH 6.5, in contrast to wild-type enzyme there is some formation of H2O2 in the reaction) [Ortiz-Maldonado 2004a]; Y385F (investigation of oxygen half-reaction) [Ortiz-Maldonado 2004a]; E49Q (mutant has lost the ability in the oxidized state to rapidly exchange the product, i.e., 3,4-dihydroxybenzoate, for the substrate, p-hydroxybenzoate) [Ortiz-Maldonado 2004b]; R220Q (1% of wild-type activity, lower affinity to 4-hydroxybenzoate than wild-type) [Wang 2002]; H72N (disruption of proton-transfer network, kinetic analysis) [Frederick 2005]; Y385F (the mutant displays higher activity toward 3,4-dihydroxybenzoic acid than the wild type enzyme) [Chen 2017]; Y385F/T294A (the mutant displays much higher activity toward 3,4-dihydroxybenzoic acid than the wild type enzyme) [Chen 2017]; L199R/T294C/Y385M (site-directed and random mutagenesis, mutant DA015, in the DA015 model, L199R supports Y201 and forms a new contact to the ligand 3-hydroxyl. Y385M makes space, no substitution occurs at V47, which maintains close hydrophobic packing against L199R, and T294C loosens the helix for increased flexibility and improved backbone hydrogen bonding to the 4-hydroxyl. The mutation orients 3,4-DHBA such that the 5-carbon is optimally exposed to FAD for hydroxylation) [Maxel 2020]; for directed evolution of an NADPH-dependent monooxygenase Pseudomonas aeruginosa 4-hydroxybenzoate hydroxylase (PobA) to engineer high activity for a non-native substrate, 3,4-dihydroxybenzoic acid (3,4-DHBA) which is the precursor of a natural product antioxidant, gallic acid (GA), an aerobic, growth-based selection platform is founded on NADP(H) redox balance restoration in Escherichia coli strain MX203. Application in the high-throughput evolution of the oxygenase. A single round of selection followed by a facile growth assay enables Pseudomonas aeruginosa 4-hydroxybenzoate hydroxylase (PobA) to efficiently hydroxylate both 4-hydroxybenzoic acid (4-HBA) and 3,4-dihydroxybenzoic acid (3,4-DHBA), two consecutive steps in gallic acid biosynthesis. Reorganization of active site hydrogen bond network. Mutant variants with roughly 8fold improved apparent catalytic efficiency (kcat/KM) for 3,4-DHBA, compared to the wild type, are obtained. Engineered Escherichia coli strain (MX203) has a growth deficiency linked to NADPH/NADP+ imbalance. The perturbed redox state results from deletion of central metabolism genes, glucose-6-phosphate isomerase gene pgi and phosphogluconate dehydratase gene edd, a critical rebalancing tool, soluble pyridine nucleotide transhydrogenase gene udhA, and a significant sink for reduced nicotinamide cofactors, NAD(P)H:quinone oxidoreductase gene qor. These disruptions cause MX203 to exhibit poor growth in glucose minimal media. Possibility of the universal application of this selection platform in engineering NADPH-dependent oxidoreductases. Mutants modeling and docking of 3,4-DHBA, overview [Maxel 2020]
Variants in Pseudomonas aeruginosa: V47I/L199N/T294A/Y385I (site-directed and random mutagenesis, mutant DA016, in the DA016 model, L199N forms interactions stabilizing S212 and to the ligand 3-hydroxyl. Y385I creates space, V47I braces L199N to minimize side-chain mobility, and T294A allows P293 to move closer to 3,4-DHBA. The mutation orients 3,4-DHBA such that the 5-carbon is optimally exposed to FAD for hydroxylation) [Maxel 2020]; L199A (site-directed mutagenesis, the activity of the mutant with 3,4-dihydroxybenzoate is unaltered compared to the wild-type enzyme) [Moriwaki 2019]; L199A/Y385F (site-directed mutagenesis, the activity of the mutant with 3,4-dihydroxybenzoate is slightly increased compared to the wild-type enzyme) [Moriwaki 2019]; L199D (site-directed mutagenesis, the mutant enzyme is inactive with 3,4-dihydroxybenzoate) [Moriwaki 2019]; L199D/Y385F (site-directed mutagenesis, the mutant enzyme is inactive with 3,4-dihydroxybenzoate) [Moriwaki 2019]; L199G (site-directed mutagenesis, the activity of the mutant with 3,4-dihydroxybenzoate is increased compared to the wild-type enzyme) [Moriwaki 2019]; L199G/Y385A (site-directed mutagenesis, the activity of the mutant with 3,4-dihydroxybenzoate is increased compared to the wild-type enzyme) [Moriwaki 2019]; L199G/Y385F (site-directed mutagenesis, the activity of the mutant with 3,4-dihydroxybenzoate is increased compared to the wild-type enzyme) [Moriwaki 2019]; L199H (site-directed mutagenesis, the mutant enzyme is almost inactive with 3,4-dihydroxybenzoate) [Moriwaki 2019]; L199K (site-directed mutagenesis, the mutant enzyme is almost inactive with 3,4-dihydroxybenzoate) [Moriwaki 2019]; L199S (site-directed mutagenesis, the mutant enzyme is almost inactive with 3,4-dihydroxybenzoate) [Moriwaki 2019]; L199V (site-directed mutagenesis, the activity of the mutant with 3,4-dihydroxybenzoate is increased compared to the wild-type enzyme) [Moriwaki 2019]; L199V/Y385A (site-directed mutagenesis, the activity of the mutant with 3,4-dihydroxybenzoate is increased compared to the wild-type enzyme) [Moriwaki 2019]; L199V/Y385F (site-directed mutagenesis, the Y385F mutation facilitates the deprotonation of the 4-hydroxy group of 3,4-dihydroxybenzoate, which is necessary for initiating hydroxylation, and the L199V mutation in addition to the Y385F mutation allows the OH moiety in the peroxide group of C-(4a)-flavin hydroperoxide to come into the proximity of the C5 atom of 3,4-DOHB) [Moriwaki 2019]; L199V/Y385V (site-directed mutagenesis, the activity of the mutant with 3,4-dihydroxybenzoate is increased compared to the wild-type enzyme) [Moriwaki 2019]
Variants in Pseudomonas aeruginosa: molecular mechanism underlying this higher catalytic activity of some enzyme mutants, molecular dynamics simulations and quantum mechanics/molecular mechanics calculations, overview [Moriwaki 2019]; Y385A (site-directed mutagenesis, the activity of the mutant with 3,4-dihydroxybenzoate is slightly increased compared to the wild-type enzyme) [Moriwaki 2019]; Y385F (site-directed mutagenesis, the Y385F mutation facilitates the deprotonation of the 4-hydroxy group of 3,4-dihydroxybenzoate, which is necessary for initiating hydroxylation) [Moriwaki 2019]; Y385S (site-directed mutagenesis, the mutant enzyme is inactive with 3,4-dihydroxybenzoate) [Moriwaki 2019]; Y385T (site-directed mutagenesis, the activity of the mutant with 3,4-dihydroxybenzoate is slightly reduced compared to the wild-type enzyme) [Moriwaki 2019]; Y385V (site-directed mutagenesis, the activity of the mutant with 3,4-dihydroxybenzoate is slightly reduced compared to the wild-type enzyme) [Moriwaki 2019]
Subunits in Pseudomonas aeruginosa: dimer (2 * 45100) [Entsch 1990]; dimer (2 * 45000, SDS-PAGE) [Entsch 1989]
Molecular weight in Pseudomonas aeruginosa: 45100 Da (2 * 45100) [Entsch 1990]; 45000 Da (2 * 45000, SDS-PAGE) [Entsch 1989]; 75000 Da (gel filtration) [Entsch 1989]
pH optimum in Pseudomonas aeruginosa: 8-8.1 (HEPES or Tris-SO42- buffer) [Entsch 1989]; 8 (assay at) [Maxel 2020]; 7.5 (assay at) [Moriwaki 2019]
Temperature optimum in Pseudomonas aeruginosa: 30 °C (assay at) [Maxel 2020, Moriwaki 2019]
Thermal stability in Pseudomonas aeruginosa: 25 °C (pH 5.5-8.5, stable) [Entsch 1989]; 40 °C (pH 8.0, stable) [Entsch 1989]
Storage in Pseudomonas aeruginosa: 0°C-4°C, as a precipitate under a solution of 50 mM potassium phosphate and 0.5 mM EDTA, pH 6.5-7.0, with 70% saturated ammonium sulfate, idefinitely stable [Entsch 1990]
Crystal structure in Pseudomonas aeruginosa: crystal structure of mutant enzyme Y201F, Y385F, and N300D [Lah 1994]; hanging drop vapor diffusion, hanging drops containing 4 mg/ml protein, 100 mM potassium phosphate, pH 7.0, 0.05 mM glutathione, 30 mM sodium sulfite, 0.02 mM FAD, 450 mM ammonium sulfate are equilibrated at 30°C for 7-10 days against a well solution of similar composition, but containing 900 mM ammonium sulfate, crystals of R220Q PHBH diffract to approx. 2.0 A [Wang 2002]; purifed enzyme mutant Y385F in complex with 3,4-dihydroxybenzoate, X-ray diffraction structure determination and analysis [Moriwaki 2019]
Cloning in Pseudomonas aeruginosa: expression in Escherichia coli, mutant enzyme S212A [Moran 1999]; expression in Escherichia coli [Abe 2000, Ortiz-Maldonado 1999, Palfey 2002, Ortiz-Maldonado 2004a]; expression of mutant enzymes Y201F and Y385F in Escherichia coli [Entsch 1991]; plasmid mutagenesis for high-level expression of 4-hydroxybenzoate hydroxylase [Moran 1995]; mutant enzymes K297M, N300D and Y385F [Ortiz-Maldonado 2001]; expression of wild-type and E49Q mutant PHPH in Escherichia coli [Ortiz-Maldonado 2004b]; expressed in Escherichia coli BL21 Star (DE3) cells [Chen 2017]; gene pobA, construction and selection of PobA library, recombinant expression of wild-type and mutant enzymes in Escherichia coli strain BL21 (DE3) [Maxel 2020]
Purification in Pseudomonas aeruginosa: recombinant PHBH [Ortiz-Maldonado 2004b]
Names used in Pseudomonas aeruginosa: PHBH [Palfey 2002, Ortiz-Maldonado 2003, Ortiz-Maldonado 2004a, Ortiz-Maldonado 2004b, Wang 2002, Moriwaki 2019]; p-hydroxybenzoate hydroxylase [Chen 2017, Moriwaki 2019]; PobA [Chen 2017, Maxel 2020]; 4-hydroxybenzoate hydroxylase [Maxel 2020]; NADPH-dependent 4-HBA hydroxylase [Maxel 2020]; PaPobA [Maxel 2020]

References:
[Entsch 1990] Entsch, B. Hydroxybenzoate hydroxylase (1990), Methods Enzymol., 188, 138-147.
[Entsch 1989] Entsch, B.; Ballou, D.P. Purification, properties, and oxygen reactivity of p-hydroxybenzoate hydroxylase from Pseudomonas aeruginosa [published erratum appears in Biochim Biophys Acta 1990 Mar 29;1038(1):139] (1989), Biochim. Biophys. Acta, 999, 313-322.
[Moran 1999] Moran, G.R.; Entsch, B.; Palfey, B.A.; Ballou, D.P. Mechanistic insights into p-hydroxybenzoate hydroxylase from studies of the mutant Ser212Ala (1999), Biochemistry, 38, 6292-6299.
[Abe 2000] Abe, I.; Kashiwagi, K.; Noguchi, H. Antioxidative galloyl esters as enzyme inhibitors of p-hydroxybenzoate hydroxylase (2000), FEBS Lett., 483, 131-134.
[Lah 1994] Lah, M.S.; Palfey, B.A.; Schreuder, H.A.; Ludwig, M.L. Crystal structures of mutant Pseudomonas aeruginosa p-hydroxybenzoate hydroxylases: The Tyr201Phe, Tyr385Phe, and Asn300Asp variants (1994), Biochemistry, 33, 1555-1564.
[Entsch 1991] Entsch, B.; Palfey, B.A.; Ballou, D.P.; Massey, V. Catalytic function of tyrosine residues in para-hydroxybenzoate hydroxylase as determined by the study of site-directed mutants (1991), J. Biol. Chem., 266, 17341-17349.
[Palfey 1994] Palfey, B.A.; Entsch, B.; Ballou, D.P.; Massey, V. Changes in the catalytic properties of p-hydroxybenzoate hydroxylase caused by the mutation Asn300Asp (1994), Biochemistry, 33, 1545-1554.
[Moran 1995] Moran, G.R.; Entsch, B. Plasmid mutagenesis by PCR for high-level expression of para-hydroxybenzoate hydroxylase (1995), Protein Expr. Purif., 6, 164-168.
[Ortiz-Maldonado 1999] Ortiz-Maldonado, M.; Gatti, D.; Ballou, D.P.; Massey, V. Structure-function correlation of the reaction of reduced nicotinamide analogues with p-hydroxybenzoate hydroxylase substituted with a series of 8-substituted flavins (1999), Biochemistry, 38, 16636-16647.
[Ortiz-Maldonado 2001] Ortiz-Maldonado, M.; Aeschliman, S.M.; Ballou, D.P.; Masey, V. Synergistic interactions of multiple mutations on catalysis during the hydroxylation reaction of p-hydroxybenzoate hydroxylase: studies of the Lys297Met, Asn300Asp, and Tyr385Phe mutants reconstituted with 8-Cl flavin (2001), Biochemistry, 40, 8705-8716.
[Palfey 2002] Palfey, B.A.; Basu, R.; Frederick, K.K.; Entsch, B.; Ballou, D.P. Role of protein flexibility in the catalytic cycle of p-hydroxybenzoate hydroxylase elucidated by the Pro293Ser mutant (2002), Biochemistry, 41, 8438-8446.
[Ortiz-Maldonado 2003] Ortiz-Maldonado, M.; Entsch, B.; Ballou, D.P. Conformational changes combined with charge-transfer interactions are essential for reduction in catalysis by p-hydroxybenzoate hydroxylase (2003), Biochemistry, 42, 11234-11242.
[Ortiz-Maldonado 2004a] Ortiz-Maldonado, M.; Entsch, B.; Ballou, D.P. Oxygen reactions in p-hydroxybenzoate hydroxylase utilize the H-bond network during catalysis (2004), Biochemistry, 43, 15246-15257.
[Ortiz-Maldonado 2004b] Ortiz-Maldonado, M.; Cole, L.J.; Dumas, S.M.; Entsch, B.; Ballou, D.P. Increased positive electrostatic potential in p-hydroxybenzoate hydroxylase accelerates hydroxylation but slows turnover (2004), Biochemistry, 43, 1569-1579.
[Wang 2002] Wang, J.; Ortiz-Maldonado, M.; Entsch, B.; Massey, V.; Ballou, D.; Gatti, D.L. Protein and ligand dynamics in 4-hydroxybenzoate hydroxylase (2002), Proc. Natl. Acad. Sci. USA, 99, 608-613.
[Frederick 2005] Frederick, K.K.; Palfey, B.A. Kinetics of proton-linked flavin conformational changes in p-hydroxybenzoate hydroxylase (2005), Biochemistry, 44, 13304-13314.
[Chen 2017] Chen, Z.; Shen, X.; Wang, J.; Wang, J.; Yuan, Q.; Yan, Y. Rational engineering of p-hydroxybenzoate hydroxylase to enable efficient gallic acid synthesis via a novel artificial biosynthetic pathway (2017), Biotechnol. Bioeng., 114, 2571-2580 .
[Maxel 2020] Maxel, S.; Aspacio, D.; King, E.; Zhang, L.; Acosta, A.P.; Li, H. A growth-based, high-throughput selection platform enables remodeling of 4-hydroxybenzoate hydroxylase active site (2020), ACS Catal., 10, 6969-6974 .
[Moriwaki 2019] Moriwaki, Y.; Yato, M.; Terada, T.; Saito, S.; Nukui, N.; Iwasaki, T.; Nishi, T.; Kawaguchi, Y.; Okamoto, K.; Arakawa, T.; Yamada, C.; Fushinobu, S.; Shimizu, K. Understanding the molecular mechanism underlying the high catalytic activity of p-hydroxybenzoate hydroxylase mutants for producing gallic acid (2019), Biochemistry, 58, 4543-4558 .